Reaction: Phenylacetyl-CoA + H2O <=> Phenylacetic acid + CoA
KEGG reaction R09840

[Equation]
Phenylacetyl-CoA + H2O <=> Phenylacetic acid + CoA

[Compounds]
* H2O (C00001, H2O)
* CoA (C00010, C21H36N7O16P3S)
* Phenylacetyl-CoA (C00582, C29H42N7O17P3S)
* Phenylacetic acid (C07086, C8H8O2)

[Substrate-product pairs]
* CoA / Phenylacetyl-CoA (RC00004)
* Phenylacetyl-CoA / Phenylacetic acid (RC00014)

[Pathways]
* Phenylalanine metabolism (map00360)
* Metabolic pathways (map01100)

[Enzymes]
* (EC 3.1.2.-)

[Orthologs]
* acyl-CoA thioesterase (paaI, K02614): E. coli paaI

[Comment]
* phenylacetyl-CoA thioesterase

[Cross-references]
* RHEA: 70430
